Operon: uspB
Species: Escherichia coli K-12 MG1655
Database: RegulonDB 14.5
Location: 3639385-3639720, reverse strand
Promoter sequences: the transcription start is the capital letter

Genes in order:
1. uspB (b3494): universal stress protein B

Transcription units:
- uspB, from promoter uspBp (sigma38), start -128 from uspB, sequence gaatatattgatagtggttaaccttctggaaaaaaaacaacctgatctcctacactatctAtagagccgctcgtatgttgg; activated by ppGpp; repressed by IHF. Unrated evidence, PMID 32211022.
